# Medifoxamine (INN)
KEGG drug D07341

Properties:
* Formula: C16H19NO2
* Exact mass: 257.1416
* Mol weight: 257.33

Efficacy:
* Antidepressant

Interactions:
* Drug interaction

Classification:
* Anatomical Therapeutic Chemical (ATC) classification > N NERVOUS SYSTEM > N06 PSYCHOANALEPTICS > N06A ANTIDEPRESSANTS > N06AX Other antidepressants > N06AX13 Medifoxamine

Comment:
* ATC code: N06AX13

Cross-references:
* CAS: 32359-34-5
* PubChem: 51091678
* LigandBox: D07341
* J-GLOBAL: J19.959A
